1,5-anhydro-D-fructose reductase (gene AKR1E2, UniProt Q96JD6, HMDBP11607, locus 10p15.1); also called AF reductase, Aldo-keto reductase family 1 member C-like protein 2, Aldo-keto reductase family 1 member E2, LoopADR, Testis-specific protein, hTSP

Organism: Homo sapiens
EC: 1.1.1.263
Specific function: Catalyzes the NADPH-dependent reduction of 1,5-anhydro-D-fructose (AF) to 1,5-anhydro-D-glucitol. Can also catalyze the reduction of various aldehydes and quinones (By similarity). Has low NADPH-dependent reductase activity towards 9,10-phenanthrenequinone (in vitro).

Associated metabolites
1,5-Anhydrosorbitol; NADP; D-1,5-Anhydrofructose; NADPH; 9,10-Phenanthrenequinone

Gene Ontology
Cellular component: cytoplasm
Molecular function: 1,5-anhydro-D-fructose reductase activity